A KEGG ortholog group

[Pathways]
  Epithelial cell signaling in Helicobacter pylori infection (map05120)

This ortholog is outer membrane protein BabA.
KEGG ortholog K15847
Symbol: babA

[References]
  Yamaoka Y. Roles of Helicobacter pylori BabA in gastroduodenal pathogenesis. World J Gastroenterol 14:4265-72 (2008) PMID:18666312
